Kinetic measurements of one enzymatic reaction
Geobacillus kaustophilus: Acyltransferases (EC 2.3.1), GK0925 (Q5L1H0). Source: Evolution of enzymatic activities in the enolase superfamily: N-succinylamino acid racemase and a new pathway for the irreversible conversion of D- to L-amino acids (PMID 16584181).
  - forward direction; recombinant; pH 7.9, 25 °C; kcat/Km(D-Isoleucine) 4100 ± 400 M^-1 s^-1, Km(D-Isoleucine) 0.00039 ± 0.0002 M, concentration(Succinyl-CoA) 0.005 M, kcat 1.6 ± 0.1 s^-1

Reaction: Succinyl-CoA + D-Isoleucine <-> Coenzyme A + N-Succinyl-D-isoleucine (SABIO-RK)